CDP-2,3-bis-O-sesterterpanyl-sn-glycerol (cpd47645) in ModelSEED biochemistry

formula C62H119N3O13P2, charge -2, mass 1176.582; SMILES CC(C)CCC[C@@H](C)CCC[C@@H](C)CCC[C@@H](C)CCC[C@@H](C)CCOC[C@@H](COP(=O)([O-])OP(=O)([O-])OC[C@H]1O[C@@H](n2ccc(N)nc2=O)[C@H](O)[C@@H]1O)OCC[C@H](C)CCC[C@H](C)CCC[C@H](C)CCC[C@H](C)CCCC(C)C; InChIKey VLLZLAZDDPLWGP-XYRWEBAXSA-L

Synonyms: saturated C25,C25 CDP-archaeol

MetaCyc CPD-25557

Formed in:
- CTP + H+ + 2,3-bis-O-sesterterpanyl-sn-glycerol 1-phosphate <=> PPi + CDP-2,3-bis-O-sesterterpanyl-sn-glycerol (rxn57548)
Consumed in:
- Inositol 3-phosphate + CDP-2,3-bis-O-sesterterpanyl-sn-glycerol <=> CMP + H+ + 2,3-bis-O-sesterterpanyl-sn-glycero-1-phospho-1'-myo-inositol 3-phosphate (rxn57243)
- L-Serine + CDP-2,3-bis-O-sesterterpanyl-sn-glycerol <=> CMP + H+ + 2,3-bis-O-sesterterpanyl-sn-glycero-1-phosphoserine (rxn60034)